Pyridoxal 5'-phosphate salvage in Mycobacterium sp. (strain JLS)

Class: Cofactor metabolism

Sub-pathway: pyridoxal 5'-phosphate from pyridoxamine 5'-phosphate
Step 1 of 1: Pyridoxine/pyridoxamine 5'-phosphate oxidase, gene pdxH (Mjls_4840), UniProt A3Q628, EC 1.4.3.5
  pyridoxamine 5'-phosphate + O2 + H2O = pyridoxal 5'-phosphate + H2O2 + NH4(+) [RHEA:15817]
  pyridoxine 5'-phosphate + O2 = pyridoxal 5'-phosphate + H2O2 [RHEA:15149]
  Cofactors: FMN
  Evidence for the pathway: by sequence model

Sub-pathway: pyridoxal 5'-phosphate from pyridoxine 5'-phosphate
Step 1 of 1: Pyridoxine/pyridoxamine 5'-phosphate oxidase, gene pdxH (Mjls_4840), UniProt A3Q628, EC 1.4.3.5
  pyridoxamine 5'-phosphate + O2 + H2O = pyridoxal 5'-phosphate + H2O2 + NH4(+) [RHEA:15817]
  pyridoxine 5'-phosphate + O2 = pyridoxal 5'-phosphate + H2O2 [RHEA:15149]
  Cofactors: FMN
  Function: Catalyzes the oxidation of either pyridoxine 5'-phosphate (PNP) or pyridoxamine 5'-phosphate (PMP) into pyridoxal 5'-phosphate (PLP).
  Evidence for the pathway: by sequence model
